MNXR187931: glutathione transferase

Reaction: 2,3,5,6-tetrachlorohydroquinone (MNXM1622) + H(+) (MNXM1) + glutathione (MNXM490899) = chloride (MNXM735978) + 2,3,5-trichloro-6-(glutathion-S-yl)-hydroquinone (MNXM818368)
Mass and charge balanced.
Compounds:
- 2,3,5,6-tetrachlorohydroquinone (MNXM1622; chebi:57994), C6Cl4O2, charge -2, SMILES [O-]C1=C(Cl)C(Cl)=C([O-])C(Cl)=C1Cl
- H(+) (MNXM1; mnx:PROTON), H, charge 1, SMILES [H+]
- glutathione (MNXM490899; chebi:57925), C10H16N3O6S, charge -1, SMILES [NH3+][C@@H](CCC(=O)N[C@@H](CS)C(=O)NCC(=O)[O-])C(=O)[O-]
- chloride (MNXM735978; chebi:17996), Cl, charge -1, SMILES [Cl-]
- 2,3,5-trichloro-6-(glutathion-S-yl)-hydroquinone (MNXM818368; metacycM:CPD-19763), C16H17Cl3N3O8S, charge -1, SMILES [NH3+][C@@H](CCC(=O)N[C@@H](CSC1=C(Cl)C(O)=C(Cl)C(Cl)=C1O)C(=O)NCC(=O)[O-])C(=O)[O-]
EC numbers: 2.5.1.18 (glutathione transferase)

The same reaction in each source database:
- MetaCyc RXN-18405: 2,3,5,6-tetrachlorohydroquinone + glutathione + H+ => 2,3,5-trichloro-6-(glutathion-S-yl)-hydroquinone + chloride
- ModelSEED rxn48324: GSH + Tetrachlorohydroquinone = H+ + Cl- + 2,3,5-trichloro-6-(glutathion-S-yl)-hydroquinone
